Tumor necrosis family receptor superfamily member 9/tumor necrosis factor receptor-associated factor 1 signaling complex
Tumor necrosis family receptor superfamily member 9/tumor necrosis factor receptor-associated factor 1 pathway on hepatitis C viral persistence and natural history. Julia Peña-Asensio, et al. World J Hepatol. 2020 Oct 27;12(10):754-765. PMC7643212, F2

Tumor necrosis family receptor superfamily member 9/tumor necrosis factor receptor-associated factor 1 signaling complex. Schematic representation of tumor necrosis family receptor (TNFR) superfamily member 9 (4-1BB) signaling pathways, indicating the interaction between the trimeric 4-1BB ligand presented by the antigen presenting cell and the three molecules of the receptor 4-1BB. The signal transduction occurs through tumor necrosis factor receptor-associated factor (TRAF) 1. Representative combinations of TRAF1, 2, and 3 and their interactions with adaptor proteins are presented. Canonical activation of nuclear factor kappa B (NF-κB) leads to the activation of naïve T cells, which differentiate into effector cells and proliferate after antigen encounter. Non-canonical NF-κB bestows proliferation and survival of effector cells and also drives the generation and maintenance of memory T cells in a delayed manner. APC: Antigen-presenting cell; 4-1BB: Tumor necrosis family receptor superfamily member 9; 4-1BBL: 4-1BB-ligand; TRAF: Tumor necrosis factor receptor-associated factor; cIAP: Cellular inhibitor of apoptosis protein; ERK: Extracellular signal-regulated kinase; MKK: Mitogen-activated protein kinase kinase; IKK: Inhibitory kappa B kinase; MAPK: Mitogen-activated protein kinases; NF-κB: Nuclear factor kappa B; Mcl-1: Myeloid leukemia cell differentiation protein.

Candidate Mus musculus genes, from OCR of the figure and alias matching: Apc, Traf3, Lsp1, Apk
